ModelSEED model template for Gram-negative bacteria, version 7. Each reaction is followed by the functional roles that bring it into a model.

NAD + Perillyl alcohol <=> NADH + H+ + Perillaldehyde (rxn02772; conditional)
H2O + NAD + Perillaldehyde <=> NADH + 2 H+ + Perillic acid (rxn04234; conditional)
ATP + CoA + H+ + Perillic acid => ADP + Phosphate + Perillyl-CoA (rxn04235; gapfilling)
ATP + CoA + Perillic acid => PPi + AMP + Perillyl-CoA (rxn04236; gapfilling)
alpha-Pinene-oxide <=> cis-2-Methyl-5-isopropylhexa-2,5-dienal (rxn02837; conditional)
H2O + Perillyl-CoA <=> 2-Hydroxy-4-isopropenylcyclohexane-1-carboxyl-CoA (rxn04237; conditional)
H2O + 4-Isopropenyl-2-oxy-cyclohexanecarboxyl-CoA <=> H+ + 3-Isopropenylpimelyl-CoA (rxn04238; conditional)
(1R,4R)-Dihydrocarvone <=> (1S,4R)-Iso-dihydrocarvone (rxn04246; gapfilling)
(1R,4S)-Iso-dihydrocarvone <=> (1S,4S)-Dihydrocarvone (rxn04247; gapfilling)
NADH + O2 + H+ + (+)-Limonene => H2O + NAD + Limonene oxide (rxn04264; conditional)
H2O + Limonene oxide <=> Limonene-1,2-diol (rxn04034; conditional)
NADPH + O2 + (1S,4R)-1-Hydroxy-2-oxolimonene => H2O + NADP + (3R)-3-Isopropenyl-6-oxoheptanoate (rxn04266; conditional)
NADH + O2 + H+ + alpha-Pinene => H2O + NAD + alpha-Pinene-oxide (rxn04269; conditional)
H2O + NAD + cis-2-Methyl-5-isopropylhexa-2,5-dienal <=> NADH + 2 H+ + cis-2-Methyl-5-isopropylhexa-2,5-dienoic acid (rxn04270; conditional)
ATP + CoA + cis-2-Methyl-5-isopropylhexa-2,5-dienoic acid => PPi + AMP + cis-2-Methyl-5-isopropylhexa-2,5-dienoyl-CoA (rxn11668; conditional)
H2O + cis-2-Methyl-5-isopropylhexa-2,5-dienoyl-CoA <=> 3-Hydroxy-2,6-dimethyl-5-methylene-heptanoyl-CoA (rxn04274; conditional)
NAD + 3-Hydroxy-2,6-dimethyl-5-methylene-heptanoyl-CoA <=> NADH + H+ + 2,6-Dimethyl-5-methylene-3-oxo-heptanoyl-CoA (rxn04276; gapfilling)
CoA + 2,6-Dimethyl-5-methylene-3-oxo-heptanoyl-CoA <=> Propionyl-CoA + 3-Isopropylbut-3-enoyl-CoA (rxn04277; conditional)
H2O + 3-Isopropylbut-3-enoyl-CoA => CoA + 2 H+ + 3-Isopropylbut-3-enoic acid (rxn04278; conditional)
H2O + NAD + trans-2-Methyl-5-isopropylhexa-2,5-dienal <=> NADH + 2 H+ + trans-2-Methyl-5-isopropylhexa-2,5-dienoic acid (rxn04271; conditional)
ATP + CoA + trans-2-Methyl-5-isopropylhexa-2,5-dienoic acid => PPi + AMP + trans-2-Methyl-5-isopropylhexa-2,5-dienoyl-CoA (rxn11669; conditional)
H2O + trans-2-Methyl-5-isopropylhexa-2,5-dienoyl-CoA <=> 3-Hydroxy-2,6-dimethyl-5-methylene-heptanoyl-CoA (rxn04275; conditional)

Name of this pathway: Limonene and pinene degradation